Hedgehog signaling pathway, PTCH coreceptor
KEGG network element N01538, Homo sapiens
Type: Reference

Definition
((CDON,BOC),GAS1,LRP2) -> (HH+PTCH)

Steps
1. ((CDON,BOC),GAS1,LRP2) (((CDON, BOC), GAS1, LRP2)) activates (HH+PTCH) ((SHH, IHH, DHH)+(PTCH1, PTCH2)).

Genes
CDON; cell adhesion associated, oncogene regulated (GeneID 50937)
BOC; BOC cell adhesion associated, oncogene regulated (GeneID 91653)
GAS1; growth arrest specific 1 (GeneID 2619)
LRP2; LDL receptor related protein 2 (GeneID 4036)
SHH; sonic hedgehog signaling molecule (GeneID 6469)
IHH; Indian hedgehog signaling molecule (GeneID 3549)
DHH; desert hedgehog signaling molecule (GeneID 50846)
PTCH1; patched 1 (GeneID 5727)
PTCH2; patched 2 (GeneID 8643)

Network maps
HH signaling (nt06501)

Pathways
Hedgehog signaling pathway (hsa04340)

References
Wierbowski BM et al. Hedgehog Pathway Activation Requires Coreceptor-Catalyzed, Lipid-Dependent Relay of the Sonic Hedgehog Ligand. Dev Cell 55:450-467.e8 (2020) doi:10.1016/j.devcel.2020.09.017
Christ A et al. LRP2, an auxiliary receptor that controls sonic hedgehog signaling in development and disease. Dev Dyn 245:569-79 (2016) doi:10.1002/dvdy.24394
